Drug: Netarsudil mesylate (USAN)
KEGG drug D11031
Also called: Netarsudil mesilate (JAN); Rhopressa (TN)

Properties
* Formula: C28H27N3O3. (CH4SO3)2
* Exact mass: 645.1815
* Mol weight: 645.75

Efficacy
* Antiglaucoma, Rho-associated kinase inhibitor

Diseases
* Open-angle glaucoma

Targets
* ROCK

Pathways of the targets
* cGMP-PKG signaling pathway (hsa04022)
* Vascular smooth muscle contraction (hsa04270)

Class
* Ophthalmic agent
* DG03201  Intraocular pressure lowering agent

Classification
* Anatomical Therapeutic Chemical (ATC) classification > S SENSORY ORGANS > S01 OPHTHALMOLOGICALS > S01E ANTIGLAUCOMA PREPARATIONS AND MIOTICS > S01EX Other antiglaucoma preparations > S01EX05 Netarsudil
* USP drug classification > Ophthalmic Agents > Intraocular Pressure Lowering Agents > Prostaglandin and Prostamide Analogs, Ophthalmic > Netarsudil
* Drug groups > Ophthalmic agent > DG03201  Intraocular pressure lowering agent > DG02692  Netarsudil
* Drug classes > Ophthalmic agent > DG03201  Intraocular pressure lowering agent
* Target-based classification of drugs > Protein kinases > Serine/threonine kinases > AGC group > ROCK
* New drug approvals in the USA [br08319.html] > New molecular entities and new therapeutic biological products
* New drug approvals in Europe [br08329.html] > European public assessment reports (EPAR) authorised medicine
* New drug approvals in the USA, Europe and Japan [br08328.html] > Approval dates by FDA, EMA and PMDA

Comment
* ATC code: S01EX05
* Chemical structure group: DG02692
* Product (DG02692): D11031<US>
* Product (mixture): D11558<US>

Cross-references
* CAS: 1422144-42-0
* PubChem: 350078350
